DOCK11: pathway-derived functional interactions
Reactome functional interaction network. Organism: Homo sapiens.

DOCK11 acts on [activation, same complex, same reaction, shared input] CDC42.
DOCK11 is functionally linked, without direction, to [same complex, shared input] RAC1.